S-adenosyl-L-methionine biosynthesis in Staphylococcus aureus (strain JH1)

Class: Amino-acid biosynthesis

Sub-pathway: S-adenosyl-L-methionine from L-methionine
Step 1 of 1: S-adenosylmethionine synthase, gene metK (SaurJH1_1877), UniProt A6U2Q1, EC 2.5.1.6
  L-methionine + ATP + H2O = S-adenosyl-L-methionine + phosphate + diphosphate [RHEA:21080]
  Cofactors: Mg(2+), K(+)
  Location: Cytoplasm
  Function: Catalyzes the formation of S-adenosylmethionine (AdoMet) from methionine and ATP. The overall synthetic reaction is composed of two sequential steps, AdoMet formation and the subsequent tripolyphosphate hydrolysis which occurs prior to release of AdoMet from the enzyme.
  Evidence for the pathway: by sequence model
